Target: LRRC2
Organism: Homo sapiens
Identifier: Q9BYS8
Protein name: Leucine-rich repeat-containing protein 2

Regulation collected from pathway and interaction resources:
1. AR (Androgen receptor) regulates transcription of LRRC2 [HTRIdb; PMID 20610535]
2. FOXP3 (Forkhead box protein P3) regulates transcription of LRRC2 [HTRIdb; PMID 20554955]

Intercellular roles and location: intracellular